CDC16 (SGD:S000001505)
GO-CAM causal activity model. Organism: Saccharomyces cerevisiae S288C.

Annotated activities:
- CDC16 acts in negative regulation of DNA-templated DNA replication initiation [mutant phenotype: PMID 9660930]
- CDC16 acts in anaphase-promoting complex-dependent catabolic process [direct assay: PMID 8895471]
- CDC16 acts in protein ubiquitination [mutant phenotype: PMID 16481473]
- CDC16 has protein binding; input TYC1 [physical interaction: PMID 29883473]
Other statements:
- CDC16 (contributes to ubiquitin protein ligase activity) [mutant phenotype: PMID 16481473]
- CDC16 (located in cytosol) [direct assay: PMID 22932476]
- CDC16 (located in nucleus) [direct assay: PMID 22932476]
- CDC16 (part of anaphase-promoting complex) [direct assay: PMID 9469814]